Relations of Homo sapiens KRTAP20-4 in Comparative Toxicogenomics Database, through Pathway Commons

KRTAP20-4 is affected by Resveratrol [PMID 23557933]; bisphenol A [PMID 31601247]; bisphenol F [PMID 31601247]; butanal [PMID 26079696]; fulvestrant [PMID 31601247].